Nudt21 (MGI:MGI:1915469)
Organism: Mus musculus
Type: Gene Ontology causal activity model

Other statements:
- Nudt21 (located in nucleus) [sequence orthology: GO_REF:0000008]